A KEGG ortholog group

[Pathways]
* Epstein-Barr virus infection (map05169)
* Viral carcinogenesis (map05203)

[Networks]
* Epstein-Barr virus (EBV) (nt06165)
* EBV EBNA3A/3B/3C to RBP-Jk-mediated transcription (N00226)

[Functional classification]
* KEGG Orthology (KO) > Brite Hierarchies > Viral protein families > Viral proteins
* Viral proteins > dsDNA viruses > Epstein-Barr virus (Human herpesvirus 4)

Name of this ortholog: Lymphocryptovirus nuclear antigen 3
KEGG ortholog K21855
Symbol: EBNA3, EBNA3A

[References]
* Wang A et al. Epstein-Barr Virus Nuclear Antigen 3 (EBNA3) Proteins Regulate EBNA2 Binding to Distinct RBPJ Genomic Sites. J Virol 90:2906-19 (2015) doi:10.1128/JVI.02737-15
* Sample J et al. Epstein-Barr virus types 1 and 2 differ in their EBNA-3A, EBNA-3B, and EBNA-3C genes. J Virol 64:4084-92 (1990) PMID:2166806
